Reaction: beta-D-galactose + O2 = D-galacto-hexodialdose + H2O2
Mass and charge balanced.
Compounds:
- beta-D-galactose (MNXM112; chebi:27667), C6H12O6, charge 0, SMILES OC[C@H]1O[C@@H](O)[C@H](O)[C@@H](O)[C@H]1O
- O2 (MNXM735438; chebi:15379), O2, charge 0, SMILES O=O
- D-galacto-hexodialdose (MNXM1371755; chebi:16222), C6H10O6, charge 0, SMILES O=C[C@@H](O)[C@H](O)[C@H](O)[C@@H](O)C=O
- H2O2 (MNXM732620; chebi:16240), H2O2, charge 0, SMILES [H]OO[H]

The same reaction in each source database:
- ModelSEED: O2 + beta D-Galactose = H2O2 + D-galacto-Hexodialdose

Names: D-Galactose:oxygen 6-oxidoreductase; D-galactose oxidase; D-galactose:oxygen 6-oxidoreductase; R01099; beta-galactose oxidase; galactose oxidase
EC numbers: 1.1.3.9 (galactose oxidase)
Source identifiers: ModelSEED rxn15134
MetaNetX MNXR173156
